Reaction: 3 Malonyl-CoA <-> H2O + 3,5-Dihydroxyphenylacetyl-CoA (SABIO-RK)
Pathways: Biosynthesis of secondary metabolites; Biosynthesis of vancomycin group antibiotics
KEGG Reaction: R06625